# Methyl alcohol (NF)
KEGG drug D02309
Also called: Methanol

[Properties]
Formula: CH4O
Exact mass: 32.0262
Mol weight: 32.04

[Efficacy]
Pharmaceutic aid (solvent)

[Comment]
Same as: C00132

[Cross-references]
CAS: 67-56-1
PubChem: 7849368
ChEBI: 17790
PDB-CCD: MOH[PDBj]
LigandBox: D02309
NIKKAJI: J2.364G
